# ANTXR1
Organism: Homo sapiens
Identifier: Q9H6X2
Protein name: Anthrax toxin receptor 1

Regulation collected from pathway and interaction resources:
TREML2 (Trem-like transcript 2 protein) acts on ANTXR1 [Cellinker; PMID 32589946]
WNT5A (Protein Wnt-5a) acts on ANTXR1 [CellTalkDB; PMID 32103204]
Signalling regulators without a cited paper, each activates ANTXR1: FURIN [Wang]
AR (Androgen receptor) regulates transcription of ANTXR1 [HTRIdb; PMID 20610535]
TP53 (Cellular tumor antigen p53) induces transcription of ANTXR1 [RegNetwork, TRED, TRRUST, DoRothEA confidence A; PMID 11711532]
Binding partners, no direction known: BCL2L1 [HPRD, SPIKE; PMID 11574549, 16189514]; BRCA1 [HPRD, SPIKE; PMID 20566643, 16713569]; LRP6 [HPRD, SPIKE; PMID 16564009, 17145710]

Intercellular roles and location: adhesion, cell adhesion, cell surface, extracellular, intracellular, matrix adhesion, plasma membrane, plasma membrane transmembrane, receptor, transmembrane, transmembrane predicted
NetPath pathways: Epidermal growth factor receptor (EGFR)